Reaction catalysed:
- Similar to cathepsin D, but slightly broader specificity

Swiss-Prot proteins (8 in 7 organisms):
- Aquarana catesbeiana (American bullfrog) (Rana catesbeiana): CTSE (Q800A0)
- Cavia porcellus (Guinea pig): CTSE (P25796)
- Homo sapiens (Human): CTSE (P14091)
- Mus musculus (Mouse): Ctse (P70269)
- Oryctolagus cuniculus (Rabbit): CTSE (P43159)
- Rattus norvegicus (Rat): Ctse (P16228)
- Xenopus laevis (African clawed frog): ctse-a (Q805F3), ctse-b (Q805F2)

This is EC 3.4.23.34, cathepsin E.
Other names: erythrocyte membrane aspartic proteinase; slow-moving proteinase
Class: Hydrolases (EC 3.-.-.-) > Acting on peptide bonds (peptidases) (EC 3.4.-.-) > Aspartic endopeptidases (EC 3.4.23.-)
Comments:
- Found in stomach, spleen, erythrocyte membrane; not lysosomal.
- Pro-cathepsin E is an 86 kDa disulfide-linked dimer; activation or reduction produces monomers.
- Belongs to peptidase family A1.
